Candidate Homo sapiens genes, from OCR of the figure and alias matching: MST1, SAV1, LATS1, LATS2, YAP1

Caption: Schematic representation of Hippo on and Hippo off pathways
Paper: Potential biomarkers in early detection of gastric cancer. Supreet Kaur, et al. Front Pharmacol. 2025;16(NA). PMC12615421, F2
Pathway figure: Biomarkers in early detection of gastric cancer
